One subsystem of iECH74115_1262, a genome-scale metabolic model of Escherichia coli O157:H7 str. EC4115: 14 reactions and 14 genes.

- Nicotinamide adenine dinucleotide phosphate + D-Serine <-> 2-Aminomalonate semialdehyde + H+ + Nicotinamide adenine dinucleotide phosphate - reduced in the cytosol. D-serine dehydrogenase, encoded by ECH74115_2155.
- Nicotinamide adenine dinucleotide phosphate + L-Serine <-> 2-Aminomalonate semialdehyde + H+ + Nicotinamide adenine dinucleotide phosphate - reduced in the cytosol. L-serine dehydrogenase (EC 1.1.1.276), encoded by ECH74115_2155.
- ATP + (R)-Glycerate -> D-Glycerate 2-phosphate + ADP + H+ in the cytosol. Glycerate kinase (EC 2.7.1.31, 2.7.1.165), encoded by garK [ECH74115_4436].
- N-Methyltryptophan + H2O + O2 -> Formaldehyde + Hydrogen peroxide + L-Tryptophan in the cytosol. N-methyltryptophan oxidase (EC 1.5.3.2), encoded by solA [ECH74115_1438].
- 3-Phospho-D-glycerate + Nicotinamide adenine dinucleotide -> 3-Phosphohydroxypyruvate + H+ + Nicotinamide adenine dinucleotide - reduced in the cytosol. Phosphoglycerate dehydrogenase (EC 1.1.1.95), encoded by serA [ECH74115_4208].
- 3-Phosphohydroxypyruvate + L-Glutamate -> 2-Oxoglutarate + O-Phospho-L-serine in the cytosol. Phosphoserine transaminase (EC 2.6.1.52), encoded by serC [ECH74115_1068].
- H2O + O-Phospho-L-serine -> Phosphate + L-Serine in the cytosol. Phosphoserine phosphatase (L-serine) (EC 3.1.3.3), encoded by serB [ECH74115_5902].
- L-Serine + 5,6,7,8-Tetrahydrofolate <-> Glycine + H2O + 5,10-Methylenetetrahydrofolate in the cytosol. Glycine hydroxymethyltransferase, reversible (EC 2.1.2.1), encoded by glyA [ECH74115_3784].
- Acetyl-CoA + Glycine <-> L-2-Amino-3-oxobutanoate + Coenzyme A in the cytosol. Glycine C-acetyltransferase (EC 2.3.1.29, 2.3.1.37), encoded by kbl [ECH74115_4990].
- L-Serine -> Ammonium + Pyruvate in the cytosol. L-serine deaminase (EC 4.3.1.15, 4.3.1.19, 4.3.1.17), encoded by tdcG [ECH74115_4425] or sdaA [ECH74115_2543] or sdaA [ECH74115_2543] or tnaA [ECH74115_5139].
- H2O + O2 + Sarcosine -> Formaldehyde + Glycine + Hydrogen peroxide in the cytosol. Sarcosine oxidase (EC 1.5.3.1), encoded by solA [ECH74115_1438].
- D-Serine -> Ammonium + Pyruvate in the cytosol. D-serine deaminase (EC 4.3.1.18), encoded by dsdA [ECH74115_3597].
- Nicotinamide adenine dinucleotide + L-Threonine -> L-2-Amino-3-oxobutanoate + H+ + Nicotinamide adenine dinucleotide - reduced in the cytosol. L-threonine dehydrogenase (EC 1.1.1.103), encoded by tdh [ECH74115_4989].
- H2O + O-Phospho-L-serine -> Phosphate + L-Serine in the periplasm. Phospho-L-serine phosphatase (periplasmic) (EC 3.1.3.3), encoded by ECH74115_5558.

Genes: ECH74115_2155, glyA, garK, kbl, solA, serA, dsdA, tdcG, sdaA, tnaA, tdh, serC, serB, ECH74115_5558

Subsystem: Glycine and Serine Metabolism